MNXR186604: desmethylbassionin synthetase

Reaction: S-adenosyl-L-homocysteine (MNXM1102167) + 5 CO2 (MNXM13) + a 10-methyl-3-oxo-4,6,8-dodecatrienoyl-[acp] (MNXM147684) + 5 NADP(+) (MNXM5) + 6 CoA (MNXM727276) + 4 H2O (WATER) = acetyl-CoA (MNXM1104266) + 5 malonyl-CoA (MNXM1106093) + S-adenosyl-L-methionine (MNXM1363767) + 5 NADPH (MNXM738702) + ACP (MNXM740696)
Not balanced or not checked.
Compounds:
- S-adenosyl-L-homocysteine (MNXM1102167; chebi:57856), C14H20N6O5S, charge 0, SMILES NC1=NC=NC2=C1N=CN2[C@@H]1O[C@H](CSCC[C@H]([NH3+])C(=O)[O-])[C@@H](O)[C@H]1O
- CO2 (MNXM13; chebi:16526), CO2, charge 0, SMILES O=C=O
- a 10-methyl-3-oxo-4,6,8-dodecatrienoyl-[acp] (MNXM147684; metacycM:CPD-17135), C27H41N3O10PS*2, charge -1, SMILES [*]N[C@@H](COP(=O)([O-])OCC(C)(C)[C@@H](O)C(=O)NCCC(=O)NCCSC(=O)CC(=O)/C=C/C=C/C=C/C(C)CC)C([*])=O
- NADP(+) (MNXM5; chebi:58349), C21H25N7O17P3, charge -3, SMILES NC(=O)C1=CC=C[N+]([C@@H]2O[C@H](COP(=O)([O-])OP(=O)([O-])OC[C@H]3O[C@@H](N4C=NC5=C4N=CN=C5N)[C@H](OP(=O)([O-])[O-])[C@@H]3O)[C@@H](O)[C@H]2O)=C1
- CoA (MNXM727276; chebi:57287), C21H32N7O16P3S, charge -4, SMILES CC(C)(COP(=O)([O-])OP(=O)([O-])OC[C@H]1O[C@@H](N2C=NC3=C2N=CN=C3N)[C@H](O)[C@@H]1OP(=O)([O-])[O-])[C@@H](O)C(=O)NCCC(=O)NCCS
- H2O (WATER; mnx:WATER), H2O, charge 0, SMILES [H]O[H]
- acetyl-CoA (MNXM1104266; chebi:57288), C23H34N7O17P3S, charge -4, SMILES CC(=O)SCCNC(=O)CCNC(=O)[C@H](O)C(C)(C)COP(=O)([O-])OP(=O)([O-])OC[C@H]1O[C@@H](N2C=NC3=C2N=CN=C3N)[C@H](O)[C@@H]1OP(=O)([O-])[O-]
- malonyl-CoA (MNXM1106093; chebi:57384), C24H33N7O19P3S, charge -5, SMILES CC(C)(COP(=O)([O-])OP(=O)([O-])OC[C@H]1O[C@@H](N2C=NC3=C2N=CN=C3N)[C@H](O)[C@@H]1OP(=O)([O-])[O-])[C@@H](O)C(=O)NCCC(=O)NCCSC(=O)CC(=O)[O-]
- S-adenosyl-L-methionine (MNXM1363767; chebi:59789), C15H23N6O5S, charge 1, SMILES C[S+](CC[C@H]([NH3+])C(=O)[O-])C[C@H]1O[C@@H](N2C=NC3=C2N=CN=C3N)[C@H](O)[C@@H]1O
- NADPH (MNXM738702; chebi:57783), C21H26N7O17P3, charge -4, SMILES NC(=O)C1=CN([C@@H]2O[C@H](COP(=O)([O-])OP(=O)([O-])OC[C@H]3O[C@@H](N4C=NC5=C4N=CN=C5N)[C@H](OP(=O)([O-])[O-])[C@@H]3O)[C@@H](O)[C@H]2O)C=CC1
- ACP (MNXM740696; seedM:cpd11493)

The same reaction in each source database:
- ModelSEED rxn45958 (desmethylbassionin synthetase): 5 NADPH + S-Adenosyl-L-methionine + Acetyl-CoA + 9 H+ + 5 Malonyl-CoA + ACP = 4 H2O + 5 NADP + 6 CoA + 5 CO2 + S-Adenosyl-homocysteine + CPD-17135
